MNXR106211: Resistance-Nodulation-Cell Division (RND)

Reaction: hydrogencarbonate (MNXM1094693) [side 1] + leukotriene D4 (MNXM162546) [side 2] + glutathione (MNXM490899) [side 1] = hydrogencarbonate (MNXM1094693) [side 2] + leukotriene D4 (MNXM162546) [side 1] + glutathione (MNXM490899) [side 2]
Mass and charge balanced. Transport between compartments.
EC numbers: 2.A.60.1.2

The same reaction in each source database:
- BiGG r2314 (Resistance-Nodulation-Cell Division (RND)): Reduced glutathione [extracellular] + Bicarbonate [extracellular] + Leukotriene D4 ER [cytosol] = Reduced glutathione [cytosol] + Bicarbonate [cytosol] + Leukotriene D4 ER [extracellular]
- VMH r2314: Bicarbonate [cytosol] + Reduced glutathione [cytosol] + Leukotriene D4 [extracellular] => Bicarbonate [extracellular] + Reduced glutathione [extracellular] + Leukotriene D4 [cytosol]
